LARP6 (Homo sapiens): relations recorded in Comparative Toxicogenomics Database
This database curates links between chemicals and genes. Its gene-to-gene pairs are inferred by rule, often only because both genes are linked to the same chemical, so the cited papers may not show a direct effect.

LARP6 has its expression controlled by INS [PMID 28628672]; NOG [PMID 27188386].
LARP6 is affected by 1,1,1-Trichloro-2-(o-chlorophenyl)-2-(p-chlorophenyl)ethane [PMID 18204070]; 17beta-estradiol [PMID 19167446]; 2-methylcholine [PMID 21179406]; 3-isobutyl-1-methyl-7H-xanthine [PMID 28628672]; 4,4'-sulfonyldiphenol [PMID 28628672]; 5-aza-2'-deoxycytidine [PMID 23300844]; CGP 52608 [PMID 28238834]; Copper [PMID 20971185]; Enterolactone [PMID 19167446]; FR900359 [PMID 37730182]; N-methyl-4-phenylpyridinium [PMID 24810058]; all-trans-retinoic acid [PMID 23724009]; aristolochic acid A [PMID 33212167]; benzo[a]pyrene [PMID 20064835, 21632981, 22228805, 22316170, 27901495]; bisphenol A [PMID 31601247]; cisplatin [PMID 23300844, 27392435]; cobalt dichloride [PMID 19320972]; copper(II) sulfate [PMID 19549813]; coumestrol [PMID 19167446]; cyclosporin A [PMID 20106945, 21632981, 25562108, 27989131]; dexamethasone [PMID 25047013, 28628672]; dicrotophos [PMID 28302478]; dorsomorphin [PMID 27188386]; doxorubicin [PMID 29803840]; ethanol [PMID 28986285].
LARP6 is affected by formaldehyde [PMID 27664576]; hydrogen peroxide [PMID 20044591]; indometacin [PMID 28628672]; lead(0) [PMID 28903495]; menadione [PMID 20044591]; methylparaben [PMID 31745603]; nickel atom [PMID 24768652, 25583101]; niclosamide [PMID 36318118]; paracetamol [PMID 22230336, 29067470]; phenobarbital [PMID 19159669]; phenylmercury acetate [PMID 27188386]; quercetin [PMID 21632981]; sodium arsenite [PMID 29301061, 34032870, 37682722]; sunitinib [PMID 31533062]; tamoxifen [PMID 15604281]; thapsigargin [PMID 22378314]; troglitazone [PMID 19140230]; tunicamycin [PMID 22378314, 29453283]; valproic acid [PMID 23179753, 24383497, 24935251, 25192806, 25979313, 26272509 and 3 more]; vorinostat [PMID 27188386].
LARP6 is in a complex with RORA.